Text mining of the figure suggests these Homo sapiens genes: SMAD5, SMAD1, SMAD4

Caption: MC-GAG induces osteogenic differentiation of primary hMSCs via an autogenous activation of the canonical BMPR signaling pathway with phosphorylation of Smad1/5/8 (Mechanism 1, green arrow). MC-GAG directly inhibits viability, proliferation, and resorptive activity of osteoclasts even in the absence of differentiating hMSCs (Mechanism 2A, red lines). MC-GAG also upregulates OPG expression through an ERK1/2 dependent pathway, correlating to an indirect inhibition of resorptive activity but not viability or proliferation in co-culture with differentiating hMSCs (Mechanism 2B, red arrows and lines).
Paper: Nanoparticulate Mineralized Collagen Glycosaminoglycan Materials Directly and Indirectly Inhibit Osteoclastogenesis and Osteoclast Activation. Xiaoyan Ren, et al. J Tissue Eng Regen Med. ;13(5):823-834. PMC6529242, F5
Pathway figure: Mechanisms induced by MC-GAG on osteoprogenitors and osteoclast progenitors
